Combined network of signaling components required for the production of cytokines
Identification of signaling components required for the prediction of cytokine release in RAW 264.7 macrophages. Sylvain Pradervand, et al. Genome Biol. 2006;7(2):R11-R11. PMC1431720, F8

Combined network of signaling components required for the production of cytokines. Upper row represents the different signaling pathway components. Lower row represents the different cytokines. Bold face: signaling component identified from measured signaling pathways. Italic face: signaling component identified from residuals and representing ligand-specific unmeasured pathways.
